MNXR119864: 1-acylglycerol-3-phosphate O-acyltransferase

Reaction: (9Z,12Z)-18-hydroxyoctadecadienoyl-CoA (MNXM146247) + 1-(18-hydroxyoleoyl)-sn-glycrol 3-phosphate (MNXM147668) = 1-[18-hydroxyoeoyl]-2-[18-hydroxy-lioleoyl]-sn-glycerol 3-phosphate (MNXM147667) + CoA (MNXM727276)
Mass and charge balanced.
Compounds:
- (9Z,12Z)-18-hydroxyoctadecadienoyl-CoA (MNXM146247; chebi:84904), C39H62N7O18P3S, charge -4, SMILES CC(C)(COP(=O)([O-])OP(=O)([O-])OC[C@H]1O[C@@H](N2C=NC3=C2N=CN=C3N)[C@H](O)[C@@H]1OP(=O)([O-])[O-])[C@@H](O)C(=O)NCCC(=O)NCCSC(=O)CCCCCCC/C=C\C/C=C\CCCCCO
- 1-(18-hydroxyoleoyl)-sn-glycrol 3-phosphate (MNXM147668; metacycM:CPD-17372), C21H39O8P, charge -2, SMILES O=C(CCCCCCC/C=C\CCCCCCCCO)OC[C@@H](O)COP(=O)([O-])[O-]
- 1-[18-hydroxyoeoyl]-2-[18-hydroxy-lioleoyl]-sn-glycerol 3-phosphate (MNXM147667; metacycM:CPD-17373), C39H69O10P, charge -2, SMILES O=C(CCCCCCC/C=C\CCCCCCCCO)OC[C@H](COP(=O)([O-])[O-])OC(=O)CCCCCCC/C=C\C/C=C\CCCCCO
- CoA (MNXM727276; chebi:57287), C21H32N7O16P3S, charge -4, SMILES CC(C)(COP(=O)([O-])OP(=O)([O-])OC[C@H]1O[C@@H](N2C=NC3=C2N=CN=C3N)[C@H](O)[C@@H]1OP(=O)([O-])[O-])[C@@H](O)C(=O)NCCC(=O)NCCS
EC numbers: 2.3.1.51 (1-acylglycerol-3-phosphate O-acyltransferase)

The same reaction in each source database:
- MetaCyc RXN-16118: 18-hydroxylinoleoyl-CoA + 1-(18-hydroxyoleoyl)-sn-glycrol 3-phosphate => 1-[18-hydroxyoeoyl]-2-[18-hydroxy-lioleoyl]-sn-glycerol 3-phosphate + coenzyme A
- ModelSEED rxn44264: 18-hydroxylinoleoyl-CoA + 1-(18-hydroxyoleoyl)-2-lyso-phosphatidate = CoA + 1-[18-hydroxyoeoyl]-2-[18-hydroxy-lioleoyl]-sn-glycerol 3-phosphate
